Kinase or kinase group: SRC group
Species: Homo sapiens
Database: Phospho.ELM

Substrates and sites (4):
- SNCA (synuclein alpha): Y125 DMPVDPDNEAYEMPSEEGYQD; PMID 12096713
- ADAM15 (ADAM metallopeptidase domain 15): Y715 LLVLVMLGASYWYRARLHQRL; Y735 LCQLKGPTCQYRAAQSGPSER; PMID 11741929
- KIT (KIT proto-oncogene, receptor tyrosine kinase): Y900 LSPEHAPAEMYDIMKTCWDAD; PMID 12878163
- ATP2B4 (ATPase plasma membrane Ca2+ transporting 4): Y1212 VLLLDGEVTPYANTNNNAVDC; PMID 12540962, 9182531
